# JUN
Organism: Homo sapiens

Complexes listed under this subunit:
1. SMAD4/JUN: JUN, SMAD4 [SIGNOR]
2. JUN, ATF2, IRF3 x2 [PDB; PDB:1t2k]
3. ESR1-JUN complex: ESR1, JUN [CORUM, Compleat; PMID 11477071]
4. JUN-FBW7-PRR7 complex: JUN, PRR7, FBXW7 [CORUM; PMID 27458189]
5. c-Fos-c-Jun-SAF-1 complex: FOS, JUN, MAZ [CORUM; PMID 19028685]
6. ETS2-FOS-JUN complex: FOS, JUN, ETS2 [CORUM, Compleat; PMID 9334186]
7. ESR1-JUN-GRIP1 complex: ESR1, JUN, GRIP1 [CORUM, Compleat; PMID 11477071]
8. ERG-JUN-FOS DNA-protein complex: FOS, JUN, ERG [CORUM, Compleat; PMID 11278640]
9. HT_DM_Cluster222: FOS, JUN, FOSL1, FOSL2, JUNB, JUND, ATF3, FOSB, JDP2 [Compleat; PMID 22036573]
10. bZIP transcription factor complex, BATF2-JUN: JUN, BATF2 [ComplexPortal; PMID 14755292, 23661758, 28186491]
11. bZIP transcription factor complex, BATF-JUN: JUN, BATF [ComplexPortal; PMID 14755292, 29234109, 23661758, 28186491]
12. bZIP transcription factor complex, ATF7-JUN: JUN, ATF7 [ComplexPortal; PMID 20102225, 14755292, 23661758, 28186491]
13. bZIP transcription factor complex, ATF4-JUN: JUN, ATF4 [ComplexPortal; PMID 28566324, 14755292, 23661758, 28186491]
14. c-Jun-ATF3 complex: JUN, ATF3 [CORUM, ComplexPortal; PMID 23661758, 14755292, 28186491, 1406655, 32922364, 27751807]
15. bZIP transcription factor complex, BATF3-JUN: JUN, BATF3 [ComplexPortal; PMID 28659618, 14755292, 23661758, 28186491]
16. AP1: FOS x2, JUN x2 [ComplexPortal, PDB, SIGNOR; PMID 7816143, 8628277, 23661758, 9443941, 14755292, 28186491, 14668816; PDB:1fos]
17. bZIP transcription factor complex, ATF2-JUN: JUN, ATF2 [ComplexPortal, SPIKE; PMID 20102225, 23661758, 14755292, 28186491, 31799611]
18. NFAT-JUN-FOS DNA-protein complex: FOS, JUN, NFATC2 [CORUM, Compleat, ComplexPortal, PDB; PMID 14755292, 14668816, 12370307, 9510247; PDB:1fos, PDB:1s9k, PDB:1a02]
19. bZIP transcription factor complex, JUN-JUN: JUN x2 [ComplexPortal, PDB; PMID 23661758, 17283046, 21113145, 14755292, 28186491, 8662824, 14668816; PDB:5fv8, PDB:5t01, PDB:1jun, PDB:1jnm]